Dnajc2 (MGI:MGI:99470)
Organism: Mus musculus
Type: Gene Ontology causal activity model

Annotated activities:
- Dnajc2 acts causally upstream of or within negative regulation of DNA biosynthetic process [mutant phenotype: PMID 7559602]
- Dnajc2 acts causally upstream of or within DNA replication [mutant phenotype: PMID 7559602]
- Dnajc2 has protein binding; input Atp8b2 [physical interaction: PMID 7559602]